Curated chemical-gene interactions, Comparative Toxicogenomics Database (part 4 of 6)
Organism: Ovis aries

- [[Biotin co-treated with Pantothenic Acid co-treated with INS protein co-treated with Dexamethasone co-treated with 1-Methyl-3-isobutylxanthine co-treated with the compound] results in increased susceptibility to bisphenol A] which results in decreased expression of MEGF10 mRNA (PMID 35504463)
- [[Biotin co-treated with Pantothenic Acid co-treated with INS protein co-treated with Dexamethasone co-treated with 1-Methyl-3-isobutylxanthine co-treated with the compound] results in increased susceptibility to bisphenol A] which results in decreased expression of MERTK mRNA (PMID 35504463)
- [[Biotin co-treated with Pantothenic Acid co-treated with INS protein co-treated with Dexamethasone co-treated with 1-Methyl-3-isobutylxanthine co-treated with the compound] results in increased susceptibility to bisphenol A] which results in decreased expression of METRNL mRNA (PMID 35504463)
- [[Biotin co-treated with Pantothenic Acid co-treated with INS protein co-treated with Dexamethasone co-treated with 1-Methyl-3-isobutylxanthine co-treated with the compound] results in increased susceptibility to bisphenol A] which results in decreased expression of MICAL1 mRNA (PMID 35504463)
- [[Biotin co-treated with Pantothenic Acid co-treated with INS protein co-treated with Dexamethasone co-treated with 1-Methyl-3-isobutylxanthine co-treated with the compound] results in increased susceptibility to bisphenol A] which results in decreased expression of MID1 mRNA (PMID 35504463)
- [[Biotin co-treated with Pantothenic Acid co-treated with INS protein co-treated with Dexamethasone co-treated with 1-Methyl-3-isobutylxanthine co-treated with the compound] results in increased susceptibility to bisphenol A] which results in decreased expression of MID2 mRNA (PMID 35504463)
- [[Biotin co-treated with Pantothenic Acid co-treated with INS protein co-treated with Dexamethasone co-treated with 1-Methyl-3-isobutylxanthine co-treated with the compound] results in increased susceptibility to bisphenol A] which results in decreased expression of MME mRNA (PMID 35504463)
- [[Biotin co-treated with Pantothenic Acid co-treated with INS protein co-treated with Dexamethasone co-treated with 1-Methyl-3-isobutylxanthine co-treated with the compound] results in increased susceptibility to bisphenol A] which results in decreased expression of MMP13 mRNA (PMID 35504463)
- [[Biotin co-treated with Pantothenic Acid co-treated with INS protein co-treated with Dexamethasone co-treated with 1-Methyl-3-isobutylxanthine co-treated with the compound] results in increased susceptibility to bisphenol A] which results in decreased expression of MTCL2 mRNA (PMID 35504463)
- [[Biotin co-treated with Pantothenic Acid co-treated with INS protein co-treated with Dexamethasone co-treated with 1-Methyl-3-isobutylxanthine co-treated with the compound] results in increased susceptibility to bisphenol A] which results in decreased expression of MXRA5 mRNA (PMID 35504463)
- [[Biotin co-treated with Pantothenic Acid co-treated with INS protein co-treated with Dexamethasone co-treated with 1-Methyl-3-isobutylxanthine co-treated with the compound] results in increased susceptibility to bisphenol A] which results in decreased expression of MYEF2 mRNA (PMID 35504463)
- [[Biotin co-treated with Pantothenic Acid co-treated with INS protein co-treated with Dexamethasone co-treated with 1-Methyl-3-isobutylxanthine co-treated with the compound] results in increased susceptibility to bisphenol A] which results in decreased expression of MYO6 mRNA (PMID 35504463)
- [[Biotin co-treated with Pantothenic Acid co-treated with INS protein co-treated with Dexamethasone co-treated with 1-Methyl-3-isobutylxanthine co-treated with the compound] results in increased susceptibility to bisphenol A] which results in decreased expression of MYO9A mRNA (PMID 35504463)
- [[Biotin co-treated with Pantothenic Acid co-treated with INS protein co-treated with Dexamethasone co-treated with 1-Methyl-3-isobutylxanthine co-treated with the compound] results in increased susceptibility to bisphenol A] which results in decreased expression of N4BP1 mRNA (PMID 35504463)
- [[Biotin co-treated with Pantothenic Acid co-treated with INS protein co-treated with Dexamethasone co-treated with 1-Methyl-3-isobutylxanthine co-treated with the compound] results in increased susceptibility to bisphenol A] which results in decreased expression of NAALADL2 mRNA (PMID 35504463)
- [[Biotin co-treated with Pantothenic Acid co-treated with INS protein co-treated with Dexamethasone co-treated with 1-Methyl-3-isobutylxanthine co-treated with the compound] results in increased susceptibility to bisphenol A] which results in decreased expression of NBEAL1 mRNA (PMID 35504463)
- [[Biotin co-treated with Pantothenic Acid co-treated with INS protein co-treated with Dexamethasone co-treated with 1-Methyl-3-isobutylxanthine co-treated with the compound] results in increased susceptibility to bisphenol A] which results in decreased expression of NCAM1 mRNA (PMID 35504463)
- [[Biotin co-treated with Pantothenic Acid co-treated with INS protein co-treated with Dexamethasone co-treated with 1-Methyl-3-isobutylxanthine co-treated with the compound] results in increased susceptibility to bisphenol A] which results in decreased expression of NCKAP5 mRNA (PMID 35504463)
- [[Biotin co-treated with Pantothenic Acid co-treated with INS protein co-treated with Dexamethasone co-treated with 1-Methyl-3-isobutylxanthine co-treated with the compound] results in increased susceptibility to bisphenol A] which results in decreased expression of NEB mRNA (PMID 35504463)
- [[Biotin co-treated with Pantothenic Acid co-treated with INS protein co-treated with Dexamethasone co-treated with 1-Methyl-3-isobutylxanthine co-treated with the compound] results in increased susceptibility to bisphenol A] which results in decreased expression of NEDD4L mRNA (PMID 35504463)
- [[Biotin co-treated with Pantothenic Acid co-treated with INS protein co-treated with Dexamethasone co-treated with 1-Methyl-3-isobutylxanthine co-treated with the compound] results in increased susceptibility to bisphenol A] which results in decreased expression of NELL2 mRNA (PMID 35504463)
- [[Biotin co-treated with Pantothenic Acid co-treated with INS protein co-treated with Dexamethasone co-treated with 1-Methyl-3-isobutylxanthine co-treated with the compound] results in increased susceptibility to bisphenol A] which results in decreased expression of NES mRNA (PMID 35504463)
- [[Biotin co-treated with Pantothenic Acid co-treated with INS protein co-treated with Dexamethasone co-treated with 1-Methyl-3-isobutylxanthine co-treated with the compound] results in increased susceptibility to bisphenol A] which results in decreased expression of NEXMIF mRNA (PMID 35504463)
- [[Biotin co-treated with Pantothenic Acid co-treated with INS protein co-treated with Dexamethasone co-treated with 1-Methyl-3-isobutylxanthine co-treated with the compound] results in increased susceptibility to bisphenol A] which results in decreased expression of NFAT5 mRNA (PMID 35504463)
- [[Biotin co-treated with Pantothenic Acid co-treated with INS protein co-treated with Dexamethasone co-treated with 1-Methyl-3-isobutylxanthine co-treated with the compound] results in increased susceptibility to bisphenol A] which results in decreased expression of NHLRC2 mRNA (PMID 35504463)
- [[Biotin co-treated with Pantothenic Acid co-treated with INS protein co-treated with Dexamethasone co-treated with 1-Methyl-3-isobutylxanthine co-treated with the compound] results in increased susceptibility to bisphenol A] which results in decreased expression of NHSL2 mRNA (PMID 35504463)
- [[Biotin co-treated with Pantothenic Acid co-treated with INS protein co-treated with Dexamethasone co-treated with 1-Methyl-3-isobutylxanthine co-treated with the compound] results in increased susceptibility to bisphenol A] which results in decreased expression of NHSL3 mRNA (PMID 35504463)
- [[Biotin co-treated with Pantothenic Acid co-treated with INS protein co-treated with Dexamethasone co-treated with 1-Methyl-3-isobutylxanthine co-treated with the compound] results in increased susceptibility to bisphenol A] which results in decreased expression of NHS mRNA (PMID 35504463)
- [[Biotin co-treated with Pantothenic Acid co-treated with INS protein co-treated with Dexamethasone co-treated with 1-Methyl-3-isobutylxanthine co-treated with the compound] results in increased susceptibility to bisphenol A] which results in decreased expression of NOL4L mRNA (PMID 35504463)
- [[Biotin co-treated with Pantothenic Acid co-treated with INS protein co-treated with Dexamethasone co-treated with 1-Methyl-3-isobutylxanthine co-treated with the compound] results in increased susceptibility to bisphenol A] which results in decreased expression of NOTCH3 mRNA (PMID 35504463)
- [[Biotin co-treated with Pantothenic Acid co-treated with INS protein co-treated with Dexamethasone co-treated with 1-Methyl-3-isobutylxanthine co-treated with the compound] results in increased susceptibility to bisphenol A] which results in decreased expression of NR4A1 mRNA (PMID 35504463)
- [[Biotin co-treated with Pantothenic Acid co-treated with INS protein co-treated with Dexamethasone co-treated with 1-Methyl-3-isobutylxanthine co-treated with the compound] results in increased susceptibility to bisphenol A] which results in decreased expression of NSD3 mRNA (PMID 35504463)
- [[Biotin co-treated with Pantothenic Acid co-treated with INS protein co-treated with Dexamethasone co-treated with 1-Methyl-3-isobutylxanthine co-treated with the compound] results in increased susceptibility to bisphenol A] which results in decreased expression of NSG1 mRNA (PMID 35504463)
- [[Biotin co-treated with Pantothenic Acid co-treated with INS protein co-treated with Dexamethasone co-treated with 1-Methyl-3-isobutylxanthine co-treated with the compound] results in increased susceptibility to bisphenol A] which results in decreased expression of NTN4 mRNA (PMID 35504463)
- [[Biotin co-treated with Pantothenic Acid co-treated with INS protein co-treated with Dexamethasone co-treated with 1-Methyl-3-isobutylxanthine co-treated with the compound] results in increased susceptibility to bisphenol A] which results in decreased expression of NTRK2 mRNA (PMID 35504463)
- [[Biotin co-treated with Pantothenic Acid co-treated with INS protein co-treated with Dexamethasone co-treated with 1-Methyl-3-isobutylxanthine co-treated with the compound] results in increased susceptibility to bisphenol A] which results in decreased expression of OCA2 mRNA (PMID 35504463)
- [[Biotin co-treated with Pantothenic Acid co-treated with INS protein co-treated with Dexamethasone co-treated with 1-Methyl-3-isobutylxanthine co-treated with the compound] results in increased susceptibility to bisphenol A] which results in decreased expression of PAK3 mRNA (PMID 35504463)
- [[Biotin co-treated with Pantothenic Acid co-treated with INS protein co-treated with Dexamethasone co-treated with 1-Methyl-3-isobutylxanthine co-treated with the compound] results in increased susceptibility to bisphenol A] which results in decreased expression of PAMR1 mRNA (PMID 35504463)
- [[Biotin co-treated with Pantothenic Acid co-treated with INS protein co-treated with Dexamethasone co-treated with 1-Methyl-3-isobutylxanthine co-treated with the compound] results in increased susceptibility to bisphenol A] which results in decreased expression of PAPPA mRNA (PMID 35504463)
- [[Biotin co-treated with Pantothenic Acid co-treated with INS protein co-treated with Dexamethasone co-treated with 1-Methyl-3-isobutylxanthine co-treated with the compound] results in increased susceptibility to bisphenol A] which results in decreased expression of PAPSS2 mRNA (PMID 35504463)
- [[Biotin co-treated with Pantothenic Acid co-treated with INS protein co-treated with Dexamethasone co-treated with 1-Methyl-3-isobutylxanthine co-treated with the compound] results in increased susceptibility to bisphenol A] which results in decreased expression of PARM1 mRNA (PMID 35504463)
- [[Biotin co-treated with Pantothenic Acid co-treated with INS protein co-treated with Dexamethasone co-treated with 1-Methyl-3-isobutylxanthine co-treated with the compound] results in increased susceptibility to bisphenol A] which results in decreased expression of PAX8 mRNA (PMID 35504463)
- [[Biotin co-treated with Pantothenic Acid co-treated with INS protein co-treated with Dexamethasone co-treated with 1-Methyl-3-isobutylxanthine co-treated with the compound] results in increased susceptibility to bisphenol A] which results in decreased expression of PCDH10 mRNA (PMID 35504463)
- [[Biotin co-treated with Pantothenic Acid co-treated with INS protein co-treated with Dexamethasone co-treated with 1-Methyl-3-isobutylxanthine co-treated with the compound] results in increased susceptibility to bisphenol A] which results in decreased expression of PCLO mRNA (PMID 35504463)
- [[Biotin co-treated with Pantothenic Acid co-treated with INS protein co-treated with Dexamethasone co-treated with 1-Methyl-3-isobutylxanthine co-treated with the compound] results in increased susceptibility to bisphenol A] which results in decreased expression of PC mRNA (PMID 35504463)
- [[Biotin co-treated with Pantothenic Acid co-treated with INS protein co-treated with Dexamethasone co-treated with 1-Methyl-3-isobutylxanthine co-treated with the compound] results in increased susceptibility to bisphenol A] which results in decreased expression of PCNX1 mRNA (PMID 35504463)
- [[Biotin co-treated with Pantothenic Acid co-treated with INS protein co-treated with Dexamethasone co-treated with 1-Methyl-3-isobutylxanthine co-treated with the compound] results in increased susceptibility to bisphenol A] which results in decreased expression of PDE3A mRNA (PMID 35504463)
- [[Biotin co-treated with Pantothenic Acid co-treated with INS protein co-treated with Dexamethasone co-treated with 1-Methyl-3-isobutylxanthine co-treated with the compound] results in increased susceptibility to bisphenol A] which results in decreased expression of PDZK1 mRNA (PMID 35504463)
- [[Biotin co-treated with Pantothenic Acid co-treated with INS protein co-treated with Dexamethasone co-treated with 1-Methyl-3-isobutylxanthine co-treated with the compound] results in increased susceptibility to bisphenol A] which results in decreased expression of PFKL mRNA (PMID 35504463)
- [[Biotin co-treated with Pantothenic Acid co-treated with INS protein co-treated with Dexamethasone co-treated with 1-Methyl-3-isobutylxanthine co-treated with the compound] results in increased susceptibility to bisphenol A] which results in decreased expression of PGAM2 mRNA (PMID 35504463)
- [[Biotin co-treated with Pantothenic Acid co-treated with INS protein co-treated with Dexamethasone co-treated with 1-Methyl-3-isobutylxanthine co-treated with the compound] results in increased susceptibility to bisphenol A] which results in decreased expression of PGM2L1 mRNA (PMID 35504463)
- [[Biotin co-treated with Pantothenic Acid co-treated with INS protein co-treated with Dexamethasone co-treated with 1-Methyl-3-isobutylxanthine co-treated with the compound] results in increased susceptibility to bisphenol A] which results in decreased expression of PHC3 mRNA (PMID 35504463)
- [[Biotin co-treated with Pantothenic Acid co-treated with INS protein co-treated with Dexamethasone co-treated with 1-Methyl-3-isobutylxanthine co-treated with the compound] results in increased susceptibility to bisphenol A] which results in decreased expression of PHLDB2 mRNA (PMID 35504463)
- [[Biotin co-treated with Pantothenic Acid co-treated with INS protein co-treated with Dexamethasone co-treated with 1-Methyl-3-isobutylxanthine co-treated with the compound] results in increased susceptibility to bisphenol A] which results in decreased expression of PIK3C2A mRNA (PMID 35504463)
- [[Biotin co-treated with Pantothenic Acid co-treated with INS protein co-treated with Dexamethasone co-treated with 1-Methyl-3-isobutylxanthine co-treated with the compound] results in increased susceptibility to bisphenol A] which results in decreased expression of PIK3C2B mRNA (PMID 35504463)
- [[Biotin co-treated with Pantothenic Acid co-treated with INS protein co-treated with Dexamethasone co-treated with 1-Methyl-3-isobutylxanthine co-treated with the compound] results in increased susceptibility to bisphenol A] which results in decreased expression of PIK3CB mRNA (PMID 35504463)
- [[Biotin co-treated with Pantothenic Acid co-treated with INS protein co-treated with Dexamethasone co-treated with 1-Methyl-3-isobutylxanthine co-treated with the compound] results in increased susceptibility to bisphenol A] which results in decreased expression of PLCB4 mRNA (PMID 35504463)
- [[Biotin co-treated with Pantothenic Acid co-treated with INS protein co-treated with Dexamethasone co-treated with 1-Methyl-3-isobutylxanthine co-treated with the compound] results in increased susceptibility to bisphenol A] which results in decreased expression of PLEKHA7 mRNA (PMID 35504463)
- [[Biotin co-treated with Pantothenic Acid co-treated with INS protein co-treated with Dexamethasone co-treated with 1-Methyl-3-isobutylxanthine co-treated with the compound] results in increased susceptibility to bisphenol A] which results in decreased expression of PLEKHG1 mRNA (PMID 35504463)
- [[Biotin co-treated with Pantothenic Acid co-treated with INS protein co-treated with Dexamethasone co-treated with 1-Methyl-3-isobutylxanthine co-treated with the compound] results in increased susceptibility to bisphenol A] which results in decreased expression of PLEKHG3 mRNA (PMID 35504463)
- [[Biotin co-treated with Pantothenic Acid co-treated with INS protein co-treated with Dexamethasone co-treated with 1-Methyl-3-isobutylxanthine co-treated with the compound] results in increased susceptibility to bisphenol A] which results in decreased expression of PLK3 mRNA (PMID 35504463)
- [[Biotin co-treated with Pantothenic Acid co-treated with INS protein co-treated with Dexamethasone co-treated with 1-Methyl-3-isobutylxanthine co-treated with the compound] results in increased susceptibility to bisphenol A] which results in decreased expression of PLPPR3 mRNA (PMID 35504463)
- [[Biotin co-treated with Pantothenic Acid co-treated with INS protein co-treated with Dexamethasone co-treated with 1-Methyl-3-isobutylxanthine co-treated with the compound] results in increased susceptibility to bisphenol A] which results in decreased expression of PLS1 mRNA (PMID 35504463)
- [[Biotin co-treated with Pantothenic Acid co-treated with INS protein co-treated with Dexamethasone co-treated with 1-Methyl-3-isobutylxanthine co-treated with the compound] results in increased susceptibility to bisphenol A] which results in decreased expression of PLXNA2 mRNA (PMID 35504463)
- [[Biotin co-treated with Pantothenic Acid co-treated with INS protein co-treated with Dexamethasone co-treated with 1-Methyl-3-isobutylxanthine co-treated with the compound] results in increased susceptibility to bisphenol A] which results in decreased expression of PLXNC1 mRNA (PMID 35504463)
- [[Biotin co-treated with Pantothenic Acid co-treated with INS protein co-treated with Dexamethasone co-treated with 1-Methyl-3-isobutylxanthine co-treated with the compound] results in increased susceptibility to bisphenol A] which results in decreased expression of PMEPA1 mRNA (PMID 35504463)
- [[Biotin co-treated with Pantothenic Acid co-treated with INS protein co-treated with Dexamethasone co-treated with 1-Methyl-3-isobutylxanthine co-treated with the compound] results in increased susceptibility to bisphenol A] which results in decreased expression of PMP22 mRNA (PMID 35504463)
- [[Biotin co-treated with Pantothenic Acid co-treated with INS protein co-treated with Dexamethasone co-treated with 1-Methyl-3-isobutylxanthine co-treated with the compound] results in increased susceptibility to bisphenol A] which results in decreased expression of POU2F1 mRNA (PMID 35504463)
- [[Biotin co-treated with Pantothenic Acid co-treated with INS protein co-treated with Dexamethasone co-treated with 1-Methyl-3-isobutylxanthine co-treated with the compound] results in increased susceptibility to bisphenol A] which results in decreased expression of PPARA mRNA (PMID 35504463)
- [[Biotin co-treated with Pantothenic Acid co-treated with INS protein co-treated with Dexamethasone co-treated with 1-Methyl-3-isobutylxanthine co-treated with the compound] results in increased susceptibility to bisphenol A] which results in decreased expression of PPARGC1A mRNA (PMID 35504463)
- [[Biotin co-treated with Pantothenic Acid co-treated with INS protein co-treated with Dexamethasone co-treated with 1-Methyl-3-isobutylxanthine co-treated with the compound] results in increased susceptibility to bisphenol A] which results in decreased expression of PPFIA4 mRNA (PMID 35504463)
- [[Biotin co-treated with Pantothenic Acid co-treated with INS protein co-treated with Dexamethasone co-treated with 1-Methyl-3-isobutylxanthine co-treated with the compound] results in increased susceptibility to bisphenol A] which results in decreased expression of PPFIBP2 mRNA (PMID 35504463)
- [[Biotin co-treated with Pantothenic Acid co-treated with INS protein co-treated with Dexamethasone co-treated with 1-Methyl-3-isobutylxanthine co-treated with the compound] results in increased susceptibility to bisphenol A] which results in decreased expression of PPM1K mRNA (PMID 35504463)
- [[Biotin co-treated with Pantothenic Acid co-treated with INS protein co-treated with Dexamethasone co-treated with 1-Methyl-3-isobutylxanthine co-treated with the compound] results in increased susceptibility to bisphenol A] which results in decreased expression of PPP1R16B mRNA (PMID 35504463)
- [[Biotin co-treated with Pantothenic Acid co-treated with INS protein co-treated with Dexamethasone co-treated with 1-Methyl-3-isobutylxanthine co-treated with the compound] results in increased susceptibility to bisphenol A] which results in decreased expression of PPP2R3A mRNA (PMID 35504463)
- [[Biotin co-treated with Pantothenic Acid co-treated with INS protein co-treated with Dexamethasone co-treated with 1-Methyl-3-isobutylxanthine co-treated with the compound] results in increased susceptibility to bisphenol A] which results in decreased expression of PRKACB mRNA (PMID 35504463)
- [[Biotin co-treated with Pantothenic Acid co-treated with INS protein co-treated with Dexamethasone co-treated with 1-Methyl-3-isobutylxanthine co-treated with the compound] results in increased susceptibility to bisphenol A] which results in decreased expression of PRKG2 mRNA (PMID 35504463)
- [[Biotin co-treated with Pantothenic Acid co-treated with INS protein co-treated with Dexamethasone co-treated with 1-Methyl-3-isobutylxanthine co-treated with the compound] results in increased susceptibility to bisphenol A] which results in decreased expression of PROCR mRNA (PMID 35504463)
- [[Biotin co-treated with Pantothenic Acid co-treated with INS protein co-treated with Dexamethasone co-treated with 1-Methyl-3-isobutylxanthine co-treated with the compound] results in increased susceptibility to bisphenol A] which results in decreased expression of PROM1 mRNA (PMID 35504463)
- [[Biotin co-treated with Pantothenic Acid co-treated with INS protein co-treated with Dexamethasone co-treated with 1-Methyl-3-isobutylxanthine co-treated with the compound] results in increased susceptibility to bisphenol A] which results in decreased expression of PRR5L mRNA (PMID 35504463)
- [[Biotin co-treated with Pantothenic Acid co-treated with INS protein co-treated with Dexamethasone co-treated with 1-Methyl-3-isobutylxanthine co-treated with the compound] results in increased susceptibility to bisphenol A] which results in decreased expression of PRRC2B mRNA (PMID 35504463)
- [[Biotin co-treated with Pantothenic Acid co-treated with INS protein co-treated with Dexamethasone co-treated with 1-Methyl-3-isobutylxanthine co-treated with the compound] results in increased susceptibility to bisphenol A] which results in decreased expression of PRSS23 mRNA (PMID 35504463)
- [[Biotin co-treated with Pantothenic Acid co-treated with INS protein co-treated with Dexamethasone co-treated with 1-Methyl-3-isobutylxanthine co-treated with the compound] results in increased susceptibility to bisphenol A] which results in decreased expression of PRTG mRNA (PMID 35504463)
- [[Biotin co-treated with Pantothenic Acid co-treated with INS protein co-treated with Dexamethasone co-treated with 1-Methyl-3-isobutylxanthine co-treated with the compound] results in increased susceptibility to bisphenol A] which results in decreased expression of PTAR1 mRNA (PMID 35504463)
- [[Biotin co-treated with Pantothenic Acid co-treated with INS protein co-treated with Dexamethasone co-treated with 1-Methyl-3-isobutylxanthine co-treated with the compound] results in increased susceptibility to bisphenol A] which results in decreased expression of PTPN14 mRNA (PMID 35504463)
- [[Biotin co-treated with Pantothenic Acid co-treated with INS protein co-treated with Dexamethasone co-treated with 1-Methyl-3-isobutylxanthine co-treated with the compound] results in increased susceptibility to bisphenol A] which results in decreased expression of PTPRD mRNA (PMID 35504463)
- [[Biotin co-treated with Pantothenic Acid co-treated with INS protein co-treated with Dexamethasone co-treated with 1-Methyl-3-isobutylxanthine co-treated with the compound] results in increased susceptibility to bisphenol A] which results in decreased expression of PTPRJ mRNA (PMID 35504463)
- [[Biotin co-treated with Pantothenic Acid co-treated with INS protein co-treated with Dexamethasone co-treated with 1-Methyl-3-isobutylxanthine co-treated with the compound] results in increased susceptibility to bisphenol A] which results in decreased expression of QKI mRNA (PMID 35504463)
- [[Biotin co-treated with Pantothenic Acid co-treated with INS protein co-treated with Dexamethasone co-treated with 1-Methyl-3-isobutylxanthine co-treated with the compound] results in increased susceptibility to bisphenol A] which results in decreased expression of RAD54L2 mRNA (PMID 35504463)

Compound: Rosiglitazone (MeSH D000077154)
